Dlx1 (MGI:MGI:94901)
GO-CAM causal activity model. Organism: Mus musculus.

Annotated activities:
- Dlx1 has DNA binding [PMID 9415433]
- Dlx1 has chromatin binding [PMID 14769946]
- Dlx1 acts causally upstream of or within regulation of transcription by RNA polymerase II [PMID 22920256]
- Dlx1 acts causally upstream of or within subpallium development (results in development of corpus striatum) [PMID 23042297]
- Dlx1 acts causally upstream of or within forebrain neuron differentiation (occurs in hippocampus; results in acquisition of features of GABAergic neuron) [PMID 11163262]
- Dlx1 acts causally upstream of or within embryonic skeletal system development (results in development of stapes) [PMID 9187081]
- Dlx1 acts causally upstream of or within cerebral cortex GABAergic interneuron differentiation (occurs in cerebral cortex; results in acquisition of features of interneuron) [PMID 15028753]
- Dlx1 acts causally upstream of or within hippocampus development (results in development of hippocampus) [PMID 11163262]
- Dlx1 acts causally upstream of or within cerebral cortex GABAergic interneuron fate commitment (occurs in cerebral cortex; results in commitment to GABAergic neuron) [PMID 17678855]
- Dlx1 acts causally upstream of or within proximal/distal pattern formation (occurs in 1st branchial arch) [PMID 9187081]
- Dlx1 acts causally upstream of or within embryonic skeletal system development (results in development of chondrocranium) [PMID 9187081]
- Dlx1 acts causally upstream of or within negative regulation of oligodendrocyte differentiation [PMID 17678855, PMID 23042297]
- Dlx1 acts causally upstream of or within embryonic skeletal system development [PMID 9187081]
- Dlx1 acts causally upstream of or within negative regulation of transcription by RNA polymerase II (input Olig2) [PMID 17678855]
- Dlx1 acts causally upstream of or within cell differentiation (occurs in telencephalon; results in acquisition of features of neuroblast (sensu Vertebrata)) [PMID 12397111]
- Dlx1 acts causally upstream of or within negative regulation of Notch signaling pathway [PMID 23042297]
- Dlx1 acts causally upstream of or within proximal/distal pattern formation (occurs in 2nd branchial arch) [PMID 9187081]
- Dlx1 acts causally upstream of or within negative regulation of neuron apoptotic process (occurs in hippocampus) [PMID 16007083]
- Dlx1 acts causally upstream of or within cerebral cortex GABAergic interneuron differentiation (occurs in cerebral cortex; results in acquisition of features of GABAergic neuron) [PMID 15028753]
- Dlx1 acts causally upstream of or within regulation of transcription by RNA polymerase II (part of forebrain neuron fate commitment) [PMID 17678855]
- Dlx1 acts causally upstream of or within odontogenesis of dentin-containing tooth [PMID 9187081]
Other statements:
- Dlx1 (located in nucleus (part of forebrain)) [PMID 10516593]
- Dlx1 (located in nucleus) [PMID 12397111]